EC 3.1.1.68: xylono-1,4-lactonase (BRENDA)
BRENDA pathways: d-xylose degradation; degradation of pentoses
KEGG pathways: Ascorbate and aldarate metabolism; Pentose and glucuronate interconversions
MetaCyc pathways: D-xylose degradation III; D-xylose degradation VI; L-arabinose degradation III; L-arabinose degradation IV; L-arabinose degradation V; L-ascorbate biosynthesis V (euglena, D-galacturonate pathway); L-ascorbate biosynthesis VII (plants, D-galacturonate pathway)

Protein in Haloferax volcanii: xacC (D4GP31) [Saha 2017, Sutter 2017]
Substrates and products in Haloferax volcanii: D-xylono-1,4-lactone + H2O -> D-xylonate (preferred substrate) [Saha 2017]; L-arabinono-1,4-lactone + H2O -> L-arabinonate (about 50% activity compared to D-xylono-1,4-lactone) [Saha 2017]; enzyme XacC catalyzes the hydrolysis of both L-arabino-gamma -lactone and D-xylono-gamma -lactone to the corresponding acids characterizing XacC as pentonolactonase. Additional small amounts of arabinonate and D-xylonate are likely formed by spontaneous hydrolysis [Saha 2017]; D-xylono-1,4-lactone + H2O -> D-xylonate [Sutter 2017]; L-arabino-1,4-lactone + H2O -> L-arabinonate [Sutter 2017]; L-galactono-1,4-lactone + H2O -> L-galactonate [Sutter 2017]; L-glucono-1,4-lactone + H2O -> L-gluconate [Sutter 2017]; no substrate: D-ribono-1,4 -lactone [Sutter 2017]
Metals and ions in Haloferax volcanii: Co2+ (best activating divalent cation, 150% activity compared to Mg2+) [Saha 2017]; Fe2+ (21% activity compared to Mg2+) [Saha 2017]; K+ (highest activity at about 1 M KCl) [Saha 2017]; Mg2+ (activates, Km is 0.2 mM) [Saha 2017]; Mn2+ (86% activity compared to Mg2+) [Saha 2017]; the enzyme requires divalent cations for activity [Saha 2017]; Ni2+ (21% activity compared to Mg2+) [Saha 2017]; Zn2+ (14% activity compared to Mg2+) [Saha 2017]; Co2+ (150% of the activity with Mg2+) [Sutter 2017]; Mg2+ (Km value 0.2 mM) [Sutter 2017]; Mn2+ (86% of the activity with Mg2+) [Sutter 2017]; divalent cation required [Sutter 2017]
Activators (+) in Haloferax volcanii: KCl (highest activity in 1 M KCl) [Sutter 2017]
KM in Haloferax volcanii: 0.0109 mM for D-xylono-1,4-lactone (pH 7.5, 42°C, recombinant enzyme) [Saha 2017]; 0.0371 mM for L-arabinono-1,4-lactone (pH 7.5, 42°C, recombinant enzyme) [Saha 2017]; 10.9 mM for D-xylono-1,4-lactone (pH 7.5, 42°C) [Sutter 2017]; 37.1 mM for L-arabino-1,4-lactone (pH 7.5, 42°C) [Sutter 2017]
kcat/KM in Haloferax volcanii: 10.74 mM-1 s-1 for L-arabinono-1,4-lactone (pH 7.5, 42°C, recombinant enzyme) [Saha 2017]; 20.96 mM-1 s-1 for D-xylono-1,4-lactone (pH 7.5, 42°C, recombinant enzyme) [Saha 2017]; 10.74 mM-1 s-1 for L-arabino-1,4-lactone (pH 7.5, 42°C) [Sutter 2017]; 20.9 mM-1 s-1 for D-xylono-1,4-lactone (pH 7.5, 42°C) [Sutter 2017]
Function in Haloferax volcanii: metabolism (the enzyme is possibly involved in the oxidative pathway of L-arabinose degradation to 2-oxoglutarate, a functional lactonase in sugar catabolism. Functional involvement of XacC in L-arabinose and D-xylose degradation) [Saha 2017]; physiological function (functional involvement of the pentolactonase in pentose degradation. Gene xacC of the pentose degradation pathway is transcriptionally activated by the regulator XacR, as well as L-arabinose and D-xylose) [Saha 2017]
Expression in Haloferax volcanii: up-regulated (gene xacC is transcriptionally induced by both L-arabinose and D-xylose, and the regulator XacR) [Saha 2017]; up-regulated (expression is upregulated by both D-xylose and L-arabinose mediated by the pentose-specific regulator XacR) [Sutter 2017]
Variants in Haloferax volcanii: generation of a xacC deletion mutant, growth of DELTAxacC on 25 mM D-xylose and L-arabinose is compared to Haloferx volcanii wild-type strain H26, the wild type grows on L-arabinose, the xacC mutant shows a lower growth rate and a lower final optical density. The wild-type phenotype is recovered by in trans complementation of DELTAxacC with xacC. But growth of DELTAxacC on D-xylose is not significantly affected [Saha 2017]
Subunits in Haloferax volcanii: monomer (1 * 31400, about, sequence calculation, 1 * 35000, recombinant His-tagged enzyme, SDS-PAGE) [Saha 2017]; monomer (1 * 31400, calculated from sequence, 1 * 35000, SDS-PAGE) [Sutter 2017]
Molecular weight in Haloferax volcanii: 28000 Da (recombinant His-tagged enzyme, gel filtration) [Saha 2017]; 28000 Da (gel filtration) [Sutter 2017]
pH optimum in Haloferax volcanii: 7.5 (assay at) [Saha 2017]
Temperature optimum in Haloferax volcanii: 42 °C (assay at) [Saha 2017]
Cloning in Haloferax volcanii: gene xacC, recombinant overexpression of His-tagged enzyme in Haloferax volcanii strain H1209, subcloning in Escherichia coli strain XL1-Blue MRF' [Saha 2017]; expression in Haloferax volcanii H1209 [Sutter 2017]
Purification in Haloferax volcanii: recombinant His-tagged enzyme from Haloferax volcanii strain H1209 by nickel affinity chromatography and gel filtration to homogeneity [Saha 2017]; recombinant protein [Sutter 2017]
Names used in Haloferax volcanii: D-xylonolactonase [Saha 2017]; HVO_B0030 [Saha 2017]; lactonase [Saha 2017]; cf. EC 3.1.1.15 [Saha 2017]; pentonolactonase [Saha 2017]; XacC [Saha 2017, Sutter 2017]; HVO B0030 [Sutter 2017]

Protein in Caulobacter vibrioides: gene xylC [Nygard 2014, Cao 2013]; studied in [Liu 2018]
Natural substrates and products in Caulobacter vibrioides: D-xylono-1,4-lactone + H2O -> D-xylonate [Nygard 2014, Cao 2013]
Variants in Caulobacter vibrioides: an engineered Escherichia coli strain, with functional co-expression of a xylose dehydrogenase (gene xdh) and a xylonolactonase (gene xylC) from Caulobacter crescentus, has a promising perspective for large-scale production of xylonate [Cao 2013]
pH optimum in Caulobacter vibrioides: 6.8 (assay at) [Nygard 2014]
Temperature optimum in Caulobacter vibrioides: 22 °C (assay at) [Nygard 2014]
Cloning in Caulobacter vibrioides: gene xylC, functional expression in Saccharomyces cerevisiae, co-expression with D-xylose dehydrogenase, gene xylB, product determinations by NMR spectroscopy and pHluorin fluorescence measurement [Nygard 2014]; gene xylC, functional co-expression of a xylose dehydrogenase (gene xdh) and a xylonolactonase (gene xylC) from Caulobacter crescentus in Escherichia coli strain BL21DELTAxylAB, lacking functional genes xylA and xylB encoding xylose isomerase and xylulose kinase, which compete for D-xyylose with xylose dehydrogenase [Cao 2013]
Application in Caulobacter vibrioides: synthesis (an engineered Escherichia coli strain, with functional co-expression of a xylose dehydrogenase (gene xdh) and a xylonolactonase (gene xylC) from Caulobacter crescentus, has a promising perspective for large-scale production of xylonate) [Cao 2013]; synthesis (construction of a route for glycolate production in Escherichia coli by introducing NAD+-dependent xylose dehydrogenase xdh and xylonolactonase xylC from Caulobacter crescentus. The engineered strain produces 28.82 g/L glycolate from xylose with 0.60 g/L/h productivity and 0.38 g/g xylose yield. 27.18 g/L acetate accumulates after fermentation. An ackA knockout results in about 66% decrease in acetate formation. The final engineered strain produces 43.60 g/L glycolate, with 0.91 g/L/h productivity and 0.46 g/g xylose yield) [Liu 2018]
Names used in Caulobacter vibrioides: D-xylonolactonase [Nygard 2014, Cao 2013]; XylC [Nygard 2014, Cao 2013]

Protein in Gluconobacter oxydans: subsp. suboxydans ATCC 621 [Buchert 1988a]
Natural substrates and products in Gluconobacter oxydans: D-xylono-1,4-lactone + H2O -> D-xylonate (oxidation pathway of D-xylose) [Buchert 1988a]
Substrates and products in Gluconobacter oxydans: D-xylono-1,4-lactone + H2O -> D-xylonate [Buchert 1988a]; unable to utilize ribono-gamma-lactone as substrate [Buchert 1988a]
Activators (+) in Gluconobacter oxydans: D-xylono-1,4-lactone (enzyme induced by) [Buchert 1988a]
Localisation in Gluconobacter oxydans: cytoplasm [Buchert 1988a]; membrane [Buchert 1988a]; periplasm [Buchert 1988a]

Protein in Haloferax volcanii ATCC 29605 / Haloferax volcanii DS2 / Haloferax volcanii JCM 8879 / Haloferax volcanii NBRC 14742 / Haloferax volcanii NCIMB 2012 / Haloferax volcanii VKM B-1768: xacC (D4GP31) [Saha 2017]
Substrates and products in Haloferax volcanii ATCC 29605 / Haloferax volcanii DS2 / Haloferax volcanii JCM 8879 / Haloferax volcanii NBRC 14742 / Haloferax volcanii NCIMB 2012 / Haloferax volcanii VKM B-1768: D-xylono-1,4-lactone + H2O -> D-xylonate (preferred substrate) [Saha 2017]; L-arabinono-1,4-lactone + H2O -> L-arabinonate (about 50% activity compared to D-xylono-1,4-lactone) [Saha 2017]; enzyme XacC catalyzes the hydrolysis of both L-arabino-gamma -lactone and D-xylono-gamma -lactone to the corresponding acids characterizing XacC as pentonolactonase. Additional small amounts of arabinonate and D-xylonate are likely formed by spontaneous hydrolysis [Saha 2017]

Protein in Haloferax volcanii DSM 3757: xacC (D4GP31) [Saha 2017, Sutter 2017]
Substrates and products in Haloferax volcanii DSM 3757: D-xylono-1,4-lactone + H2O -> D-xylonate (preferred substrate) [Saha 2017]; L-arabinono-1,4-lactone + H2O -> L-arabinonate (about 50% activity compared to D-xylono-1,4-lactone) [Saha 2017]; enzyme XacC catalyzes the hydrolysis of both L-arabino-gamma -lactone and D-xylono-gamma -lactone to the corresponding acids characterizing XacC as pentonolactonase. Additional small amounts of arabinonate and D-xylonate are likely formed by spontaneous hydrolysis [Saha 2017]

Protein in Pseudomonas fragi: ATCC 4973 [Buchert 1988b]
Natural substrates and products in Pseudomonas fragi: D-xylono-1,4-lactone + H2O -> D-xylonate [Buchert 1988b]
Application in Pseudomonas fragi: biotechnology (considerable interest exists in utilizing the hemicellulose biomass for fine chemical production by converting xylose microbially to xylonic acid, other proposed uses of xylonic acid are in textile bleaching or in electroplating) [Buchert 1988b]

Protein in Caulobacter vibrioides NA1000: studied in [Liu 2018]

References:
[Buchert 1988a] Buchert, J.; Viikari, L. Oxidative D-xylose metabolism of Gluconobacter oxydans (1988), Appl. Microbiol. Biotechnol., 29, 375-379.
[Buchert 1988b] Buchert, J.; Viikari, L. The role of xylonolactone in xylonic acid production by Pseudomonas fragi (1988), Appl. Microbiol. Biotechnol., 27, 333-336.
[Nygard 2014] Nygard, Y.; Maaheimo, H.; Mojzita, D.; Toivari, M.; Wiebe, M.; Resnekov, O.; Gustavo Pesce, C.; Ruohonen, L.; Penttilae, M. Single cell and in vivo analyses elucidate the effect of xylC lactonase during production of D-xylonate in Saccharomyces cerevisiae (2014), Metab. Eng., 25, 238-247.
[Cao 2013] Cao, Y.; Xian, M.; Zou, H.; Zhang, H. Metabolic engineering of Escherichia coli for the production of xylonate (2013), PLoS ONE, 8, e67305.
[Saha 2017] Saha, S.; Hashino, M.; Suzuki, J.; Uda, A.; Watanabe, K.; Shimizu, T.; Watarai, M. Contribution of methionine sulfoxide reductase B (MsrB) to Francisella tularensis infection in mice (2017), FEMS Microbiol. Lett., 364, fnw260.
[Sutter 2017] Sutter, J.; Johnsen, U.; Schönheit, P. Characterization of a pentonolactonase involved in D-xylose and L-arabinose catabolism in the haloarchaeon Haloferax volcanii (2017), FEMS Microbiol. Lett., 364, fnx140 .
[Liu 2018] Liu, M.; Ding, Y.; Xian, M.; Zhao, G. Metabolic engineering of a xylose pathway for biotechnological production of glycolate in Escherichia coli (2018), Microb. Cell Fact., 17, 51 .